Pathway: IMP biosynthesis via de novo pathway
Organism: Bordetella pertussis (strain Tohama I / ATCC BAA-589 / NCTC 13251)

Class: Purine metabolism

Sub-pathway: 5-amino-1-(5-phospho-D-ribosyl)imidazole-4-carboxamide from 5-amino-1-(5-phospho-D-ribosyl)imidazole-4-carboxylate
Step 1 of 2: Phosphoribosylaminoimidazole-succinocarboxamide synthase, gene purC (BP1521), UniProt Q7VY42, EC 6.3.2.6
  5-amino-1-(5-phospho-D-ribosyl)imidazole-4-carboxylate + L-aspartate + ATP = (2S)-2-[5-amino-1-(5-phospho-beta-D-ribosyl)imidazole-4-carboxamido]succinate + ADP + phosphate + 2 H(+) [RHEA:22628]
  Evidence for the pathway: by sequence model

Sub-pathway: N(2)-formyl-N(1)-(5-phospho-D-ribosyl)glycinamide from N(1)-(5-phospho-D-ribosyl)glycinamide (formate route)
Step 1 of 1: Formate-dependent phosphoribosylglycinamide formyltransferase, gene purT (BP0702), UniProt Q7W006, EC 6.3.1.21
  N(1)-(5-phospho-beta-D-ribosyl)glycinamide + formate + ATP => N(2)-formyl-N(1)-(5-phospho-beta-D-ribosyl)glycinamide + ADP + phosphate + H(+) [RHEA:24829]
  Function: Involved in the de novo purine biosynthesis. Catalyzes the transfer of formate to 5-phospho-ribosyl-glycinamide (GAR), producing 5-phospho-ribosyl-N-formylglycinamide (FGAR). Formate is provided by PurU via hydrolysis of 10-formyl-tetrahydrofolate.
  Evidence for the pathway: by sequence model

Sub-pathway: 5-amino-1-(5-phospho-D-ribosyl)imidazole from N(2)-formyl-N(1)-(5-phospho-D-ribosyl)glycinamide
Step 2 of 2: Phosphoribosylformylglycinamidine cyclo-ligase, gene purM (BP0242), UniProt Q7W0A7, EC 6.3.3.1
  2-formamido-N(1)-(5-O-phospho-beta-D-ribosyl)acetamidine + ATP = 5-amino-1-(5-phospho-beta-D-ribosyl)imidazole + ADP + phosphate + H(+) [RHEA:23032]
  Location: Cytoplasm
  Evidence for the pathway: by sequence model
